Glycogen biosynthesis in Clostridium beijerinckii (strain ATCC 51743 / NCIMB 8052) (Clostridium acetobutylicum)

Class: Glycan biosynthesis

Member: Glycogen synthase, gene glgA (Cbei_4908), UniProt A6M334, EC 2.4.1.21
  [(1->4)-alpha-D-glucosyl](n) + ADP-alpha-D-glucose = [(1->4)-alpha-D-glucosyl](n+1) + ADP + H(+) [RHEA:18189]
  Function: Synthesizes alpha-1,4-glucan chains using ADP-glucose.
  Evidence for the pathway: by sequence model
Member: Glucose-1-phosphate adenylyltransferase, gene glgC (Cbei_4905), UniProt A6M331, EC 2.7.7.27
  alpha-D-glucose 1-phosphate + ATP + H(+) = ADP-alpha-D-glucose + diphosphate [RHEA:12120]
  Evidence for the pathway: by sequence model
